CT45
Organism: Homo sapiens
Source: UniProt family, family

Members (9):
1. CT45A1, CT45A10, CT45A2, CT45A3, CT45A5, CT45A6, CT45A7, CT45A8, CT45A9